Phospholipase A1 verutoxin-2a (Phospholipase A1 verutoxin-2a, P0DMB7), Vespa velutina

Lipid metabolism enzyme curated in SwissLipids (SLP:000001929). Curated reactions: 2.

1. 1-(9Z-octadecenoyl)-2-hexadecanoyl-sn-glycero-3-phosphocholine + H2O => (9Z)-octadecenoate + 2-hexadecanoyl-sn-glycero-3-phosphocholine + H+ (RHEA:38788)
2. H2O + 1-acyl-sn-glycero-3-phosphocholine => H+ + sn-glycerol 3-phosphocholine + a fatty acid (RHEA:15178)